Reaction: L-cysteinyl-[protein] + glycolate = S-(1-hydroxy-2-oxoethyl)-L-cysteinyl-[protein] + H2O
Not balanced or not checked.
Compounds:
- L-cysteinyl-[protein] (MNXM1089926; rheaG:10131)
- glycolate (MNXM222; chebi:29805), C2H3O3, charge -1, SMILES O=C([O-])CO
- S-(1-hydroxy-2-oxoethyl)-L-cysteinyl-[protein] (MNXM1090980; rheaG:14846)
- H2O (WATER; mnx:WATER), H2O, charge 0, SMILES [H]O[H]

The same reaction in each source database:
- Rhea: S-(1-hydroxy-2-oxoethyl)-L-cysteinyl-[protein] + H2O = glycolate + L-cysteinyl-[protein] + H(+)

Names: protein deglycase
EC numbers: 3.5.1.124 (protein deglycase)
Source identifiers: Rhea 57196
MetaNetX MNXR170875
